# VGLL4 (vestigial like family member 4)

Organism: Homo sapiens
Source: PhosphoSitePlus regulatory sites

Modified sites with a known effect (4):
- S58 phosphorylation: RTGPPPIsPSKRKFS | domain VGLL4 | process: cell cycle regulation; cell growth, induced | note: Mitotic phosphorylation | PMID 28739871
- S155 phosphorylation: ASRPAGLsPTLTPGE | domain VGLL4 | process: cell cycle regulation; cell growth, induced | note: Mitotic phosphorylation | PMID 28739871
- T159 phosphorylation: AGLSPTLtPGERQQN | domain VGLL4 | process: cell cycle regulation; cell growth, induced | note: Mitotic phosphorylation | PMID 28739871
- S280 phosphorylation: SRRGQPAsPSAHMVS | process: cell cycle regulation; cell growth, induced | note: Mitotic phosphorylation | PMID 28739871

Protein type: Transcription, coactivator/corepressor
UniProt: Q14135-4
